streptomycin-6-phosphatase
KEGG ortholog K04342
Symbol: strK
EC: 3.1.3.39

## Reactions catalysed
- Streptomycin 6-phosphate + H2O <=> Streptomycin + Orthophosphate (R02228)

## Pathways
- Streptomycin biosynthesis (map00521)
- Metabolic pathways (map01100)
- Biosynthesis of secondary metabolites (map01110)

## Functional classification
- Enzymes > 3. Hydrolases > 3.1  Acting on ester bonds > 3.1.3  Phosphoric-monoester hydrolases > 3.1.3.39  streptomycin-6-phosphatase

## Cross-references
- GO: 0050301
